Reaction: 1,2-Diacyl-sn-glycerol(18:0/18:3(9Z,12Z,15Z)) + phosphate = 1-octadecanoyl-2-9,12,15-octadecatrienoyl-sn-glycerol-3-phosphate + H2O
Not balanced or not checked.

The same reaction in each source database:
- BiGG: Phosphate + 1,2-Diacyl-sn-glycerol(18:0/18:3(9Z,12Z,15Z)) = H2O H2O + 1-octadecanoyl-2-9,12,15-octadecatrienoyl-sn-glycerol-3-phosphate

Names: Phosphatidate phosphatase(18:0/18:3(9Z,12Z,15Z))

Source identifiers: BiGG PAPA_STC_ALNA_c
MetaNetX MNXR160297
